Increase in inflammation leads to Occurrence, renal proximal tubular necrosis
Key event relationship 2646, AOP-Wiki
Upstream event: Increase in inflammation
Downstream event: Occurrence, renal proximal tubular necrosis

Part of:
- Kidney failure induced by inhibition of mitochondrial electron transfer chain through apoptosis, inflammation and oxidative stress pathways (AOP 447)